Pathway: Antibiotic biosynthesis
Organism: Streptomyces arginensis

Class: Antibiotic biosynthesis

Member: 3-methylarginine biosynthesis aminotransferase ArgM, gene argM, UniProt M1T1K4, EC 2.6.1.125, 2.6.1.126
  L-arginine + 2-oxoglutarate => 5-guanidino-2-oxopentanoate + L-glutamate [RHEA:78819] PMID:24907335
  (3R)-5-guanidino-3-methyl-2-oxopentanoate + L-aspartate => (3R)-3-methyl-L-arginine + oxaloacetate [RHEA:78823] PMID:24907335
  Cofactors: pyridoxal 5'-phosphate
  Evidence for the pathway: curator inference (PMID:24907335)
Member: 2-ketoarginine methyltransferase, gene argN, UniProt M1T9N7, EC 2.1.1.243
  5-guanidino-2-oxopentanoate + S-adenosyl-L-methionine => (3R)-5-guanidino-3-methyl-2-oxopentanoate + S-adenosyl-L-homocysteine + H(+) [RHEA:32663] PMID:24907335
  Evidence for the pathway: curator inference (PMID:24907335)
